Ctnnd2 (MGI:MGI:1195966)
Organism: Mus musculus
Type: Gene Ontology causal activity model

Annotated activities:
- Ctnnd2 acts causally upstream of or within learning [mutant phenotype: PMID 15380068]
- Ctnnd2 acts causally upstream of or within morphogenesis of a branching structure [direct assay: PMID 17097608]
- Ctnnd2 acts causally upstream of or within regulation of synaptic plasticity [mutant phenotype: PMID 15380068]
Other statements:
- Ctnnd2 (located in postsynaptic density) [direct assay: PMID 17114649]